FR-008 biosynthetic gene cluster (DoBISCUIT)

Organism: Streptomyces sp. FR-008; strain FR-008

Genes, in cluster order
- fscO (FR008_00010, AY310323 1950-574, -): putative monooxygenase. 3.3 modification reduction
- pabC (FR008_00020, AY310323 3037-2264, -): aminodeoxychorismate lyase 4-amino-4-deoxychorismate lyase. PABA; 2.2 modification addition of starter unit; EC 4.1.3.38
  note: putative 4-amino-4-deoxychorismate lyase
  PMID 14652074: Organizational and mutational analysis of a complete FR-008/candicidin gene cluster encoding a structurally related polyene complex. (Chem Biol. , 2003) PMID 19389784: Functional characterization of the first two actinomycete 4-amino-4-deoxychorismate lyase genes. (Microbiology. , 2009) Curator's comment: [PMID: 14652074](2003) complete FR-008 gene clusterの報告。 pabC: ADC lyase @biosynthesis of starter unit PABA PabCはおそらく、PabABによって生成されたaminodeoxychorismate(ADC)をaromatized PABAとpyruvateに変換する。 pabCは、FR-008 polyketide合成におけるstarter unitであると予想されているp-aminobenzoic acid (PABA)合成に関与している。 chorismate→(PabAB)→ADC→(PabC)→PABA --- [PMID: 19389784](2009) pabC-1(=pabC)の不活化でFR-008産生はwildの20%まで減少。 pabC-1はE.coli pabC mutantを相補できる。 同じ株からpabC-2も同定され(FR-008 cluster外のようだ)、 不活化でFR-008産生をwildの57%まで減少。E.coli pabC mutant相補可能。 pabC-1/pabC-2 double mutantはFR-008産生をwildの4%しか保持せず。 in vitroでの個々の活性を測定。どちらも機能的なADC lyasesであった。 pabC-1/pabC-2どちらも一次代謝、二次代謝の両方に関与するADC lyasesである。
- fscRI (FR008_00030, AY310323 3818-3150, -): LuxR family transcriptional regulator. 4.1 transcriptional regulator
  note: putative transcriptional activator
  PMID 14652074: Organizational and mutational analysis of a complete FR-008/candicidin gene cluster encoding a structurally related polyene complex. (Chem Biol. , 2003) PMID 25575546: Production of the antibiotic FR-008/candicidin in Streptomyces sp. FR-008 is co-regulated by two regulators, FscRI and FscRIV, from different transcription factor families. (Microbiology. , 2015) Curator's comment: [PMID: 14652074](2003) complete FR-008 gene clusterの報告。 fscRI: transcriptional regulator @regulation 4つのputative regulatory genes(fscRI, fscRII, fscRIII, and fscRIV)の推定産物はすべてtranscriptional regulatorsのLuxR familyに属しており、FR-008生合成の調節に関与しているかもしれない。 そのようなtranscriptional regulatorsは大きなPKS genesの非常に長いmRNAsの安定性を維持するために働くかもしれない。 fscRII、fscRIIIと部分的なfscRIを含む部分を置換したmutantでは、いかなるFR-008-related compoundsも産生しなかったことから、putative regulatory activitiesが裏付けられた。 --- [PMID: 25575546](2015) fscRI と fscRIV のdeletion mutantを作成し、FR-008産生や関連する遺伝子の発現について調査。fscRI と fscRIV は相互制御性であることが示唆された。 Related Reference ACC Q9L4V8 NITE Nysta_00200 PmId PMID 14973031: In vivo analysis of the regulatory genes in the nystatin biosynthetic gene cluster of Streptomyces noursei ATCC 11455 reveals their differential control over antibiotic biosynthesis. (J Bacteriol. , 2004) Curator's comment: BLAST id66% Streptomyces noursei_nysRIV [Nysta_00200]transcriptional regulator regulatory genes候補の不活化mutantにおいて、nystatin gene cluster内にあるputative promoter regionsの調節下に置いたxylE reporter gene活性を測定。不活化mutantのCross-complementation experiments。 nysR
- fscRII (FR008_00040, AY310323 7205-4377, -): putative LuxR family transcriptional regulator. 4.1 transcriptional regulator
  note: putative transcriptional regulator
  PMID 14652074: Organizational and mutational analysis of a complete FR-008/candicidin gene cluster encoding a structurally related polyene complex. (Chem Biol. , 2003) Curator's comment: complete FR-008 gene clusterの報告。 fscRII: transcriptional regulator @regulation 4つのputative regulatory genes(fscRI, fscRII, fscRIII, and fscRIV)の推定産物はすべてtranscriptional regulatorsのLuxR familyに属しており、FR-008生合成の調節に関与しているかもしれない。 そのようなtranscriptional regulatorsは大きなPKS genesの非常に長いmRNAsの安定性を維持するために働くかもしれない。 fscRII、fscRIIIと部分的なfscRIを含む部分を置換したmutantでは、いかなるFR-008-related compoundsも産生しなかったことから、putative regulatory activitiesが裏付けられた。 Related Reference ACC Q9L4V9 NITE Nysta_00190 PmId PMID 14973031: In vivo analysis of the regulatory genes in the nystatin biosynthetic gene cluster of Streptomyces noursei ATCC 11455 reveals their differential control over antibiotic biosynthesis. (J Bacteriol. , 2004) Curator's comment: 3rd(Q9L4V9) 51%, 0.0 Streptomyces noursei_nysRIII [Nysta_00190]transcriptional regulator regulatory genes候補の不活化mutantにおいて、nystatin gene cluster内にあるputative promoter regionsの調節下に置いたxylE reporter gene活性を測定。不活化mutantのCross-complementation experiments。 nysRIII mutantは、nysRII自身で98%まで、nysRIVで87%まで相補できる。 nysRI, II, IIIがないとnysRIV promoterには作用がない。 NysRI, II, III IVは効率的なnystatin産生のために不可欠である。
- fscRIII (FR008_00050, AY310323 10254-7210, -): putative LuxR family transcriptional regulator. 4.1 transcriptional regulator
  note: putative transcriptional regulator
  PMID 14652074: Organizational and mutational analysis of a complete FR-008/candicidin gene cluster encoding a structurally related polyene complex. (Chem Biol. , 2003) Curator's comment: complete FR-008 gene clusterの報告。 fscRIII: transcriptional regulator @regulation 4つのputative regulatory genes(fscRI, fscRII, fscRIII, and fscRIV)の推定産物はすべてtranscriptional regulatorsのLuxR familyに属しており、FR-008生合成の調節に関与しているかもしれない。 そのようなtranscriptional regulatorsは大きなPKS genesの非常に長いmRNAsの安定性を維持するために働くかもしれない。 fscRII、fscRIIIと部分的なfscRIを含む部分を置換したmutantでは、いかなるFR-008-related compoundsも産生しなかったことから、putative regulatory activitiesが裏付けられた。 Related Reference ACC Q9L4W0 NITE Nysta_00180 PmId PMID 14973031: In vivo analysis of the regulatory genes in the nystatin biosynthetic gene cluster of Streptomyces noursei ATCC 11455 reveals their differential control over antibiotic biosynthesis. (J Bacteriol. , 2004) Curator's comment: 2nd(Q9L4W0) 36%, 1e-101 Streptomyces noursei_nysRII [Nysta_00180]transcriptional regulator regulatory genes候補の不活化mutantにおいて、nystatin gene cluster内にあるputative promoter regionsの調節下に置いたxylE reporter gene活性を測定。不活化mutantのCross-complementation experiments。 nysRII mutantは、nysRII自身で完全に、nysRIVで77%まで相補できる。 NysRIIはnysRI promoterからの効率的転写に必要。 nysRI, II, IIIがないとnysRIV promoterには作用がない。 NysRI, II, III IVは効率的なnystatin産生のために不可欠である。
- fscRIV (FR008_00060, AY310323 13315-10298, -): LuxR family transcriptional regulator. 4.1 transcriptional regulator
  note: putative transcriptional regulator
  PMID 14652074: Organizational and mutational analysis of a complete FR-008/candicidin gene cluster encoding a structurally related polyene complex. (Chem Biol. , 2003) PMID 25575546: Production of the antibiotic FR-008/candicidin in Streptomyces sp. FR-008 is co-regulated by two regulators, FscRI and FscRIV, from different transcription factor families. (Microbiology. , 2015) Curator's comment: [PMID: 14652074](2003) complete FR-008 gene clusterの報告。 fscRIV: transcriptional regulator @regulation 4つのputative regulatory genes(fscRI, fscRII, fscRIII, and fscRIV)の推定産物はすべてtranscriptional regulatorsのLuxR familyに属しており、FR-008生合成の調節に関与しているかもしれない。 そのようなtranscriptional regulatorsは大きなPKS genesの非常に長いmRNAsの安定性を維持するために働くかもしれない。 fscRII、fscRIIIと部分的なfscRIを含む部分を置換したmutantでは、いかなるFR-008-related compoundsも産生しなかったことから、putative regulatory activitiesが裏付けられた。 --- [PMID: 25575546](2015) fscRI と fscRIV のdeletion mutantを作成し、FR-008産生や関連する遺伝子の発現について調査。fscRI と fscRIV は相互制御性であることが示唆された。 Related Reference ACC Q9L4W1 NITE Nysta_00170 PmId PMID 14973031: In vivo analysis of the regulatory genes in the nystatin biosynthetic gene cluster of Streptomyces noursei ATCC 11455 reveals their differential control over antibiotic biosynthesis. (J Bacteriol. , 2004) Curator's comment: BLAST id56%, 0.0 Streptomyces noursei_nysRI [Nysta_00170]transcriptional regulator regulatory genes候補の不活化mutantにおいて、nystatin gene cluster内にあるputative promoter regionsの調節下に置いたxylE reporter gene活性を測定。不活化mutantのCross-complementation experiments。
- fscMI (FR008_00070, AY310323 13522-14898, +): GDP-mycosamine glycosyltransferase. mycosamine; 2.3 modification addition of sugar moiety
  note: glycosyltransferase responsible for mycosamine attachment
  PMID 14652074: Organizational and mutational analysis of a complete FR-008/candicidin gene cluster encoding a structurally related polyene complex. (Chem Biol. , 2003) PMID 23324745: In vivo investigation of the substrate recognition capability and activity affecting amino acid residues of glycosyltransferase FscMI in the biosynthesis of candicidin. (Mol Biosyst. , 2013) Curator's comment: [PMID: 14652074](2003) complete FR-008 gene clusterの報告。 fscMI : glycosyltransferase @attachment of mycosamine FscMI を妨害されたmutantではFR-008の抗真菌力価が下がる。 そしてLC-MSn analysisによって得られた質量差から、そのmutantではmycosamineからHへの置換が起きている、つまりmycosamineが付着できていないことを確認。 よってFscMI はFR-008のaglyconeへのC21での糖(mycosamine)の付着を担う。 --- この間に、candicidinとFR-008が一致した要素のmixtureであるという報告がある。産生株が異なる。 candicidin: S. griseus IMRU 3570 FR-008: Streptomyces sp. FR-008 --- [PMID: 23324745](2013) abstract: putative glycosyltransferase(GT)をコードするfscMI のmutant株で、amphDI, nysDI, pimKなどの相同なGT genesは、candicidin aglycone → candicidin/FR-008-III への変換を触媒できる。 また、PKSのDH11 domainの不活化でpolyketide骨格が変化してもmycosamineを持つ新規polyene派生体が導かれ、これらpolyene GTsの基質特異性がゆるいことが確認された。 さらに、site-directed mutagenesisによってFscMI のSer346, Ser361, His362 or Cys387 を変異すると有意に触媒活性が減少。さらなる解析から、Ser361 and Cys387 がGT FscMI の活性に決定的な残基であるようだと示唆された。
- fscMII (FR008_00080, AY310323 14953-16011, +): GDP-3-keto-6-deoxy-D-mannose C-3 aminotransferase. mycosamine; 2.3 modification addition of sugar moiety; EC 2.6.1.-
  note: putative aminotransferase responsible for mycosamine biosynthesis
  PMID 14652074: Organizational and mutational analysis of a complete FR-008/candicidin gene cluster encoding a structurally related polyene complex. (Chem Biol. , 2003) Curator's comment: complete FR-008 gene clusterの報告。 fscMII: GDP-ketosugar aminotransferase @mycosamine biosynthesis fscMII破壊mutantではsugar moietyを持たないFR-008 aglyconesが主に産生された。 そして低レベルではあるが、3-keto-6-deoxy-D-mannoseをsugar moietyとするものも得られた。 sugar moietyを持たないものが主なのはmycosamine glycosylTFの基質特異性が厳しいため。 Related Reference ACC Q93NX0 NITE Amph_00130 PmId PMID 16079135: Biosynthesis of amphotericin derivatives lacking exocyclic carboxyl groups. (J Biol Chem. , 2005) Curator's comment: 3rd(Q93NX0) 82%, 1e-172 Streptomyces nodosus_amphDII [Amph_00130]sugar aminotransferase amphDII geneがStreptomyces nodosusで削除されたとき、amphotericin aglyconeにC3でamino基を持たない(代わりにOH基を持つ)neutral deoxyhexoseの付着を招いた。
- fscP (FR008_00090, AY310323 16106-17287, +): cytochrome P450. C-18 carboxy group formation; 3.3 modification reduction
  note: putative cytochrome P450 monooxygenase
  PMID 14652074: Organizational and mutational analysis of a complete FR-008/candicidin gene cluster encoding a structurally related polyene complex. (Chem Biol. , 2003) PMID 19139241: Tailoring the P450 monooxygenase gene for FR-008/candicidin biosynthesis. (Appl Environ Microbiol. , 2009) Curator's comment: [PMID: 14652074](2003) complete FR-008 gene clusterの報告。 fscP: cytochrome P450 monooxygenase @formation of carboxyl group at C-18 --- [PMID: 19139241](2009) fscP deletion mutantがcarboxyl基を持たないFR-008 derivativesを産生することを確認。その産物は毒性が低い。 また、fscP deletion mutantはfscP-fscFEを持ったplasmidで相補され、普通のFR-008/candicidin産生をwildレベルまで回復する。
- fscFE (FR008_00100, AY310323 17334-17528, +): putative ferredoxin. 4.5 electron carrier
  note: putative ferredoxin
  PMID 14652074: Organizational and mutational analysis of a complete FR-008/candicidin gene cluster encoding a structurally related polyene complex. (Chem Biol. , 2003) Curator's comment: complete FR-008 gene clusterの報告。 fscFE: ferredoxin @electron transfer in P450 system FscP and FscFEはP450 monooxygenase systemを表す。 おそらくC18-methyl分枝→carboxyl基への酸化を担う。 Related Reference ACC P18324 PmId PMID 1846297: Ferredoxins from two sulfonylurea herbicide monooxygenase systems in Streptomyces griseolus. (Biochemistry. , 1991) Curator's comment: 16th(P18324) 57%, 6e-11 Streptomyces griseolus_suaB Ferredoxin-1 metal-ion binding site保存あり sulfonylurea herbicideが誘発されたStreptomyces griseolusの可溶性タンパク質フラクションより、Fd-1 と Fd-2の二種類のフェレドキシンを精製し、どちらも、aerobic mixture of NADPH、spinach ferredoxin:NADP oxidoreductase、精製したcytochrome P-450SU1とherbicide基質にsulfonylurea monooxygenase活性を復元できることが示されている。また、cytochromes P-450, P-450SU1 (CYP105A1) と P-450SU2 (CYP105B1)は、それぞれFd-1 と Fd-2の近傍に位置していることが示されている。
- fscTE (FR008_00110, AY310323 17556-18413, +): type II thioesterase. type II thioesterase; 1.4 Other
  note: type II thioesterase
  PMID 14652074: Organizational and mutational analysis of a complete FR-008/candicidin gene cluster encoding a structurally related polyene complex. (Chem Biol. , 2003) PMID 18836004: Selective removal of aberrant extender units by a type II thioesterase for efficient FR-008/candicidin biosynthesis in Streptomyces sp. strain FR-008. (Appl Environ Microbiol. , 2008) Curator's comment: [PMID: 14652074](2003) complete FR-008 gene clusterの報告。 fscTE: type II thioesterase @removal of aberrant intermediates --- [PMID: 18836004](2008) fscTEはputative type II thioesterase (TEII)をコードする。 fscTE deletionでFR-008/candicidin産生は約90%減。 type I thioesteraseを不活化させたとき、FscTEは成熟伸長したpolyketideの放出を代償することができなかった。 FscTE and TylOのHydrolytic activitiesは、 propionyl-S-N-acetylcysteamine > methylmalonyl-S-N-acetylcysteamine acetyl-S-N-acetylcysteamine > malonyl-S-N-acetylcysteamine したがって、TEII はacyl carrier proteins(ACP)に結合する伸長できない残基を選択的に除去することにより、効果的なpolyketide生合成を維持することが結論付けられる。
- pabAB (FR008_00120, AY310323 18610-20781, +): putative aminodeoxychorismate synthase putative 4-amino-4-deoxychorismate synthase. PABA; 2.2 modification addition of starter unit; EC 2.6.1.85
  note: putative glutamine amidotransferase and horismate binding enzyme
  PMID 14652074: Organizational and mutational analysis of a complete FR-008/candicidin gene cluster encoding a structurally related polyene complex. (Chem Biol. , 2003) Curator's comment: complete FR-008 gene clusterの報告。 pabAB: ADC synthase @biosynthesis of starter unit PABA 配列解析から、pabABは、4-amino-4-deoxychorismate (ADC) synthaseをコードするとされている。 chorismate--(PabAB)-->ADC--(PabC)-->PABA Related Reference ACC P32483 PmId PMID 11782498: The candicidin gene cluster from Streptomyces griseus IMRU 3570. (Microbiology. , 2002) Curator's comment: 2nd(Q9EWC1) 99%, 0.0 Streptomyces griseus_pabAB PABA synthase pabABの置換はcandicidin産生を廃止し、これはPABAの添加によってのみ回復した。 ACC P72539 PmId PMID 9044253: Identification and analysis of genes from Streptomyces pristinaespiralis encoding enzymes involved in the biosynthesis of the 4-dimethylamino-L-phenylalanine precursor of pristinamycin I. (Mol Microbiol. , 1997) Curator's comment: 16th(P72539) 52%, 1e-176 Streptomyces pristinaespiralis_papA PapA papA, papB, papC, papMはpristinamycin I (PI) precursor 4-dimethylamino-L-phenylalanine (DMPAPA)生合成に関連すると示唆される。 papA mutantはPI非産生、DMPAPAを添加すると産生回復する。 ACC Q56151 PmId PMID 8704974: A role for pabAB, a p-aminobenzoate synthase gene of Streptomyces venezuelae ISP5230, in chloramphenicol biosynthesis. (Microbiology. , 1996) Curator's comment: 38th(Q56151) 50%, 1e-162 Streptomyces venezuelae_pabAB P-aminobenzoic acid synthase pabABのサブクローニング、シークエンス、配列解析。 pabABの不活化はPABAの競合阻害剤であるsulfanilamideの抵抗性を減らし、PabAB reactionを介するchloramph
- fscA (FR008_00130, AY310323 20927-26158, +): polyketide synthase. 1.1 PKS
  note: polyketide synthase
  modules and substrates: 0; 1 malonyl-CoA
  domain order (lower case is inactive): A - PCP - KS - AT - ACP
  PMID 14652074: Organizational and mutational analysis of a complete FR-008/candicidin gene cluster encoding a structurally related polyene complex. (Chem Biol. , 2003) Curator's comment: complete FR-008 gene clusterの報告。 fscA: type I PKS @loading module and module 1 starter unitはp-aminobenzoic acid(PABA)
- fscTI (FR008_00140, AY310323 26333-27340, +): putative drug resistance ABC transporter ATP-binding protein. 4.3 transport
  note: putative ABC transporter
  PMID 14652074: Organizational and mutational analysis of a complete FR-008/candicidin gene cluster encoding a structurally related polyene complex. (Chem Biol. , 2003) Curator's comment: complete FR-008 gene clusterの報告。 fscTI: ABC transporter @efflux of FR-008 fscTI and fscTIIの推定産物は、S. coelicolor A3(2)のATP-dependent ABC transporter superfamilyに属するタンパクに似ており、たぶんFR-008の排出に関与している。 Related Reference ACC Q9F5K4 NITE Avil_00350 PmId PMID 11181344: An ATP-binding cassette transporter and two rRNA methyltransferases are involved in resistance to avilamycin in the producer organism Streptomyces viridochromogenes Tu57. (Antimicrob Agents Chemother. , 2001) Curator's comment: 18th(Q9F5K4) 51%, 3e-74 Streptomyces viridochromogenes_aviABC1 Putative ATP binding protein S. lividans TK66にてaviABC1, aviABC2, aviRa, aviRb発現。 --> avilamycin resistance (avilamycin A inhibited poly(U)-directed polyphenylalanine synthesis) ACC Q53716 PmId PMID 8326867: Streptomyces antibioticus contains at least three oleandomycin-resistance determinants, one of which shows similarity with proteins of the ABC-transporter superfamily. (Mol Microbiol. , 1993) Curator's comment: 134th(Q53716) 50%, 2e-68 Streptomyces antibioticus_oleC-ORF4 ATP-binding protein S. antibioticsでoleandomycinに抵抗性を示す遺伝子を単離。 OleC plasmidでクローニングされたORFが5つあり、 Orf4 (NBD), Orf5(TMD)がABC transorterとして働いているのではないかと推論。
- fscTII (FR008_00150, AY310323 27561-28280, +): putative drug resistance ABC transporter permease protein. 4.3 transport
  note: putative ABC transporter
  PMID 14652074: Organizational and mutational analysis of a complete FR-008/candicidin gene cluster encoding a structurally related polyene complex. (Chem Biol. , 2003) Curator's comment: complete FR-008 gene clusterの報告。 fscTII: ABC transporter @efflux of FR-008 fscTI and fscTIIの推定産物は、S. coelicolor A3(2)のATP-dependent ABC transporter superfamilyに属するタンパクに似ており、たぶんFR-008の排出に関与している。 Related Reference ACC O86917 PmId PMID 9696745: A silent ABC transporter isolated from Streptomyces rochei F20 induces multidrug resistance. (J Bacteriol. , 1998) Curator's comment: 91st(O86917) 32%, 7e-17 Streptomyces rochei_ORF2 ORF2 protein Streptomyces rochei F20で、Msr-ORF1とMsr-ORF2は、ABC transporter superfamily のメンバーであるATP-binding proteinとtransmembrane proteinに各々似ていた。msrを破壊しても形質変化は認められず、行った実験条件では発現が検出されず、inducerの発見には至っていない。msrのプロモーター領域をexpressing promoterに入れ替えたプラスミドを作成し、Streptomyces lividans TK21に形質転換させると、薬剤や化学物質(doxorubicin, oleandomycin, erythromycin, tetracycline, spiramycin, streptothricin, tobramycin, novomycin, streptomycin, chloramphenicol, phenol, pentachlorophenol, tetrachlorohydroquinone, ethidium bromide)に抵抗性を示した。 ACC Q53717 PmId PMID 8326867: Streptomyces antibioticus contains at least three oleandomycin-resistance determinants, one of which shows similarity with proteins of the ABC-transporter superfamily. (Mol Microbiol. , 1993) Curator's comment: 139th(Q53717) 29%, 3e-15 Streptomyces antibioticus_oleC-ORF5 Membrane protein S. antibioticsでoleandomycinに抵抗性を示す遺伝子を単離。 OleC plasmidでクローニングさ
- fscC (FR008_00160, AY310323 60860-28983, -): polyketide synthase. 1.1 PKS
  note: polyketide synthase
  modules and substrates: 5 malonyl-CoA; 6 malonyl-CoA; 7 malonyl-CoA; 8 malonyl-CoA; 9 malonyl-CoA; 10 malonyl-CoA
  domain order (lower case is inactive): KS - AT - DH - KR - ACP - KS - AT - DH - KR - ACP - KS - AT - DH - KR - ACP - KS - AT - DH - KR - ACP - KS - AT - DH - KR - ACP - KS - AT - DH - KR - ACP
  PMID 14652074: Organizational and mutational analysis of a complete FR-008/candicidin gene cluster encoding a structurally related polyene complex. (Chem Biol. , 2003) Curator's comment: complete FR-008 gene clusterの報告。 fscC: type I PKS @modules 5-10 6つのmodulesはdomain構成がすべて共通。 連続する7つの二重結合のうち6つをFscCで組み立てる。
- fscB (FR008_00170, AY310323 77587-60962, -): polyketide synthase. 1.1 PKS
  note: polyketide synthase
  modules and substrates: 2 methylmalonyl-CoA; 3 methylmalonyl-CoA; 4 methylmalonyl-CoA
  domain order (lower case is inactive): KS - AT - KR - ACP - KS - AT - DH - ER - KR - ACP - KS - AT - dh - KR - ACP
  PMID 14652074: Organizational and mutational analysis of a complete FR-008/candicidin gene cluster encoding a structurally related polyene complex. (Chem Biol. , 2003) Curator's comment: complete FR-008 gene clusterの報告。 fscB: type I PKS @modules 2-4 module 4のDH domainはN末の保存配列HPLLを欠き、一般的なC末より56aa短いのでinactiveであると言っている。
- fscF (FR008_00180, AY310323 84132-77983, -): polyketide synthase. 1.1 PKS
  note: polyketide synthase
  modules and substrates: 21 malonyl-CoA
  domain order (lower case is inactive): KS - AT - dh - KR - ACP - TE
  PMID 14652074: Organizational and mutational analysis of a complete FR-008/candicidin gene cluster encoding a structurally related polyene complex. (Chem Biol. , 2003) PMID 18559273: Incomplete beta-ketone processing as a mechanism for polyene structural variation in the FR-008/candicidin complex. (Chem Biol. , 2008) Curator's comment: [PMID: 14652074](2003) complete FR-008 gene clusterの報告。 fscF: type I PKS @module 21+TE module 21のDH domainは無傷だがpolyketideの構造に必要とされず、よってsilentであると考えられる。 module 21のKR domainによるketo reductionが不完全なときは、C3 positionがketo基のFR-008-IIが産生される。 -- [PMID:18559273](2008) KR21 domain不活化で、C-3 OH基のあるFR-008-V非産生。 DH18 domain不活化で、C-9 methyleneのあるFR-008-VI非産生。 両domains不活化で、C-3 ketoneとC-9 OH基を持ち、Vより優れ、VIに匹敵する抗真菌活性を持ったIIIのみを産生。 したがってKR21 and DH18の不活化は、FR-008 complexの構造差異に関連する。
- fscE (FR008_00190, AY310323 107485-84170, -): polyketide synthase. 1.1 PKS
  note: polyketide synthase
  modules and substrates: 17 malonyl-CoA; 18 malonyl-CoA; 19 malonyl-CoA; 20 malonyl-CoA
  domain order (lower case is inactive): KS - AT - dh - er - KR - ACP - KS - AT - DH - ER - KR - ACP - KS - AT - kr - ACP - KS - AT - DH - ER - KR - ACP
  PMID 14652074: Organizational and mutational analysis of a complete FR-008/candicidin gene cluster encoding a structurally related polyene complex. (Chem Biol. , 2003) PMID 18559273: Incomplete beta-ketone processing as a mechanism for polyene structural variation in the FR-008/candicidin complex. (Chem Biol. , 2008) Curator's comment: [PMID: 14652074](2003) complete FR-008 gene clusterの報告。 fscE: type I PKS @modules 17-20 module 17のER domainはFR-008 PKSに含まれるその他のER domainsよりN末が67aa短いのでたぶんinactiveである。 module 17のDH domainは無傷だがpolyketideの構造に必要とされず、よってsilentであると考えられる。 module 19のKR domainはactive site catalytic triadにTyr→Leu置換があるのでinactiveだろう。 -- [PMID:18559273](2008) KR21 domain不活化で、C-3 OH基のあるFR-008-V非産生。 DH18 domain不活化で、C-9 methyleneのあるFR-008-VI非産生。 両domains不活化で、C-3 ketoneとC-9 OH基を持ち、Vより優れ、VIに匹敵する抗真菌活性を持ったIIIのみを産生。 したがってKR21 and DH18の不活化は、FR-008 complexの構造差異に関連する。
- fscD (FR008_00200, AY310323 136148-107496, -): polyketide synthase. 1.1 PKS
  note: polyketide synthase
  modules and substrates: 11 malonyl-CoA; 12 malonyl-CoA; 13 methylmalonyl-CoA; not conserved YASHS(S->T); 14 malonyl-CoA; 15 malonyl-CoA; 16 malonyl-CoA
  domain order (lower case is inactive): KS - AT - DH - KR - ACP - KS - AT - KR - ACP - KS - AT - KR - ACP - KS - AT - KR - ACP - KS - AT - kr - ACP - KS - AT - KR - ACP
  PMID 14652074: Organizational and mutational analysis of a complete FR-008/candicidin gene cluster encoding a structurally related polyene complex. (Chem Biol. , 2003) Curator's comment: complete FR-008 gene clusterの報告。 fscD: type I PKS @modules 11-16 module 13はmethylmalonate-specific AT domainを持つ。 module 12, 14, 15, 16は同じKS-AT-KR-ACP domain構造を持つが、module 15のKR domainだけはNADP binding motif(G×G××G×××A)内の最初の2つのGを欠き、C-15は還元されずcarbonyl基のままであることからinactiveと考えられる。active siteでTyr→Gly置換もあり。
- fscMIII gmd (FR008_00210, AY310323 137592-136558, -): putative GDP-mannose 4,6-dehydratase putative GDP-D-mannose dehydratase. mycosamine; 2.3 modification addition of sugar moiety

PKS Type: TypeI modular
Starter Unit: p-aminobenzoic acid
Chain Length: 22
Sugar Unit: mycosamine
Classification: Polyene Macrolide
Activity: Antifungal
Composition: III: C59H84N2O18, FR-008

References
Organizational and mutational analysis of a complete FR-008/candicidin gene cluster encoding a structurally related polyene complex. Chen S, Huang X, Zhou X, Bai L, He J, Jeong KJ, Lee SY, Deng Z. Chem Biol. 10 (2003) 1065-76, PMID 14652074
Incomplete beta-ketone processing as a mechanism for polyene structural variation in the FR-008/candicidin complex. Zhou Y, Li J, Zhu J, Chen S, Bai L, Zhou X, Wu H, Deng Z. Chem Biol. 15 (2008) 629-38, PMID 18559273
Selective removal of aberrant extender units by a type II thioesterase for efficient FR-008/candicidin biosynthesis in Streptomyces sp. strain FR-008. Zhou Y, Meng Q, You D, Li J, Chen S, Ding D, Zhou X, Zhou H, Bai L, Deng Z. Appl Environ Microbiol. 74 (2008) 7235-42, PMID 18836004
Tailoring the P450 monooxygenase gene for FR-008/candicidin biosynthesis. Chen S, Mao X, Shen Y, Zhou Y, Li J, Wang L, Tao X, Yang L, Wang Y, Zhou X, Deng Z, Wei D. Appl Environ Microbiol. 75 (2009) 1778-81, PMID 19139241
Functional characterization of the first two actinomycete 4-amino-4-deoxychorismate lyase genes. Zhang Y, Bai L, Deng Z. Microbiology. 155 (2009) 2450-9, PMID 19389784
In vivo investigation of the substrate recognition capability and activity affecting amino acid residues of glycosyltransferase FscMI in the biosynthesis of candicidin. Lei X, Kong L, Zhang C, Liu Q, Yao F, Zhang W, Deng Z, You D. Mol Biosyst. 9 (2013) 422-30, PMID 23324745
Production of the antibiotic FR-008/candicidin in Streptomyces sp. FR-008 is co-regulated by two regulators, FscRI and FscRIV, from different transcription factor families. Zhang P, Zhao Z, Li H, Chen XL, Deng Z, Bai L, Pang X. Microbiology. 161 (2015) 539-52, PMID 25575546